Left side:
- 4-oxocyclohex-2-ene-1-carboxylate: CHEBI:229702; formula C7H7O3, charge -1; SMILES O=C1C=CC(C(=O)[O-])CC1
- NAD(+) [NAD(1−)]: CHEBI:57540; formula C21H26N7O14P2, charge -1; SMILES NC(=O)c1ccc[n+]([C@@H]2O[C@H](COP(=O)([O-])OP(=O)([O-])OC[C@H]3O[C@@H](n4cnc5c(N)ncnc54)[C@H](O)[C@@H]3O)[C@@H](O)[C@H]2O)c1
Right side:
- 4-oxocyclohexa-2,5-diene-1-carboxylate: CHEBI:229703; formula C7H5O3, charge -1; SMILES O=C1C=CC(C(=O)[O-])C=C1
- NADH [NADH(2−)]: CHEBI:57945; formula C21H27N7O14P2, charge -2; SMILES NC(=O)C1=CN([C@@H]2O[C@H](COP(=O)([O-])OP(=O)([O-])OC[C@H]3O[C@@H](n4cnc5c(N)ncnc54)[C@H](O)[C@@H]3O)[C@@H](O)[C@H]2O)C=CC1
- H(+) [hydron]: CHEBI:15378; formula H, charge 1; SMILES [H+]
Reaction SMILES (left to right): O=C1C=CC(C(=O)[O-])CC1.NC(=O)C1=CC=C[N+]([C@@H]2O[C@H](COP(=O)([O-])OP(=O)([O-])OC[C@H]3O[C@@H](N4C=NC5=C4N=CN=C5N)[C@H](O)[C@@H]3O)[C@@H](O)[C@H]2O)=C1>>O=C1C=CC(C(=O)[O-])C=C1.NC(=O)C1=CN([C@@H]2O[C@H](COP(=O)([O-])OP(=O)([O-])OC[C@H]3O[C@@H](N4C=NC5=C4N=CN=C5N)[C@H](O)[C@@H]3O)[C@@H](O)[C@H]2O)C=CC1.[H+]
Status: approved, chemically balanced.

Enzymes curated in Swiss-Prot (1 proteins, 1 organisms):
- Sinomonas cyclohexanicum (Corynebacterium cyclohexanicum): chcC2, 4-oxocyclohex-2-ene-1-carboxylate 5-dehydrogenase (P0DXE3; physiological direction left-to-right; curator inference; PMID:34583900, PMID:8281951)

Literature: PMID:34583900

These participants make up RHEA:79159: 4-oxocyclohex-2-ene-1-carboxylate + NAD(+) = 4-oxocyclohexa-2,5-diene-1-carboxylate + NADH + H(+)
Cross-references: MetaCyc RXN-24282
